Aflatoxin biosynthesis in Pseudomonas aeruginosa UCBPP-PA14
Subsystem of Pseudomonas aeruginosa PA14 (BioModels MODEL2205090001), a genome-scale metabolic model of Pseudomonas aeruginosa UCBPP-PA14. It holds 1 reaction and 4 genes.
The model assigns no subsystems; reactions are grouped by the KEGG pathway of their KEGG reaction, so a group may be only a fragment of its pathway.

reaction | equation | compartment | EC | gene rule | PMID
ACCOAC: Acetyl-CoA carboxylase | Acetyl-CoA + ATP + Bicarbonate => ADP + H+ + Malonyl-CoA + Phosphate | cytosol | 6.4.1.2, 6.3.4.14 | PA14_17270 and PA14_64100 and PA14_64110 and PA14_23860 | -